tebufenozide
Neocaridina davidi, Comparative Toxicogenomics Database, MeSH C082026

Interactions in context:
- tebufenozide binds to and results in decreased activity of ECR protein (PMID 31549662)
- tebufenozide inhibits the reaction [20-hydroxylecdysone binds to and results in increased activity of ECR protein] (PMID 31549662)
- tebufenozide inhibits the reaction [ponasterone A binds to and results in increased activity of ECR protein] (PMID 31549662)
